One subsystem of iNRG857_1313, a genome-scale metabolic model of Escherichia coli O83:H1 str. NRG 857C: 16 reactions and 15 genes.

reaction | equation | compartment | EC | gene rule | PMID
Dihydroxy-acid dehydratase (2,3-dihydroxy-3-methylbutanoate) | (R)-2,3-Dihydroxy-3-methylbutanoate -> 3-Methyl-2-oxobutanoate + H2O | cytosol | 4.2.1.9 | NRG857_18735 | -
2-isopropylmalate synthase | 3-Methyl-2-oxobutanoate + Acetyl-CoA + H2O -> 3-Carboxy-3-hydroxy-4-methylpentanoate + Coenzyme A + H+ | cytosol | 2.3.3.13 | NRG857_00390 | -
2-isopropylmalate hydratase | 2-Isopropylmaleate + H2O <-> 3-Carboxy-3-hydroxy-4-methylpentanoate | cytosol | 4.2.1.33 | leuD and NRG857_00380 | -
Valine transaminase | 2-Oxoglutarate + L-Valine <-> 3-Methyl-2-oxobutanoate + L-Glutamate | cytosol | 2.6.1.42, 2.6.1.6 | NRG857_18730 | -
Valine-pyruvate aminotransferase | 3-Methyl-2-oxobutanoate + L-Alanine <-> Pyruvate + L-Valine | cytosol | 2.6.1.66 | avtA | -
2-aceto-2-hydroxybutanoate synthase | 2-Oxobutanoate + H+ + Pyruvate -> (S)-2-Aceto-2-hydroxybutanoate + CO2 | cytosol | 2.2.1.6 | (NRG857_18305 and NRG857_18310) or (NRG857_00400 and ilvH) | -
Ketol-acid reductoisomerase (2-Acetolactate) | (S)-2-Aceto-2-hydroxybutanoate + H+ + Nicotinamide adenine dinucleotide phosphate - reduced <-> (R)-2,3-Dihydroxy-3-methylpentanoate + Nicotinamide adenine dinucleotide phosphate | cytosol | 1.1.1.86 | NRG857_18750 | -
Dihydroxy-acid dehydratase (2,3-dihydroxy-3-methylpentanoate) | (R)-2,3-Dihydroxy-3-methylpentanoate -> (S)-3-Methyl-2-oxopentanoate + H2O | cytosol | 4.2.1.9 | NRG857_18735 | -
Isoleucine transaminase | 2-Oxoglutarate + L-Isoleucine <-> (S)-3-Methyl-2-oxopentanoate + L-Glutamate | cytosol | 2.6.1.42 | NRG857_18730 | -
Leucine transaminase (irreversible) | 4-Methyl-2-oxopentanoate + L-Glutamate -> 2-Oxoglutarate + L-Leucine | cytosol | 2.6.1.42, 2.6.1.6, 2.6.1.67 | NRG857_18730 or NRG857_20250 | -
Acetolactate synthase | H+ + 2 Pyruvate -> (S)-2-Acetolactate + CO2 | cytosol | 2.2.1.6 | (NRG857_18305 and NRG857_18310) or (NRG857_00400 and ilvH) | -
Ketol-acid reductoisomerase (2,3-dihydroxy-3-methylbutanoate) | (R)-2,3-Dihydroxy-3-methylbutanoate + Nicotinamide adenine dinucleotide phosphate <-> (S)-2-Acetolactate + H+ + Nicotinamide adenine dinucleotide phosphate - reduced | cytosol | 1.1.1.86, 1.1.1.383 | NRG857_18750 | -
3-isopropylmalate dehydrogenase | 3-Carboxy-2-hydroxy-4-methylpentanoate + Nicotinamide adenine dinucleotide -> 3-Carboxy-4-methyl-2-oxopentanoate + H+ + Nicotinamide adenine dinucleotide - reduced | cytosol | 1.1.1.85 | NRG857_00385 | -
2-Oxo-4-methyl-3-carboxypentanoate decarboxylation | 3-Carboxy-4-methyl-2-oxopentanoate + H+ -> 4-Methyl-2-oxopentanoate + CO2 | cytosol | 1.1.1.85 | none (spontaneous) | -
3-isopropylmalate dehydratase | 3-Carboxy-2-hydroxy-4-methylpentanoate <-> 2-Isopropylmaleate + H2O | cytosol | 4.2.1.33 | leuD and NRG857_00380 | -
L-threonine deaminase | L-Threonine -> 2-Oxobutanoate + Ammonium | cytosol | 4.3.1.19 | NRG857_15500 or NRG857_18740 | -

Genes: NRG857_18305, NRG857_18310, NRG857_00400, ilvH, NRG857_18735, NRG857_18730, NRG857_00385, leuD, NRG857_00380, NRG857_00390, NRG857_18750, NRG857_20250, NRG857_15500, NRG857_18740, avtA

Subsystem: Valine, Leucine, and Isoleucine Metabolism